# AT3G06060, 3-ketodihydrosphinganine reductase-like protein (Arabidopsis thaliana)

Lipid-related gene in the LIPID MAPS Proteome Database (LMP009713). Gene ID 819779. UniProt Q0WRJ2.

Synonyms: F24F17.4; F24F17_4
Alternate names: 3-ketodihydrosphinganine reductase-like protein
EC Number: 1.1.1.102
Catalytic Activity: Sphinganine + NADP(+) = 3-dehydrosphinganine + NADPH. {ECO:0000269 PubMed:21421810}.
Disruption Phenotype: High frequency of tricotyledons and altered flower morphology. The double mutants tsc10a and tsc10b are not viable. {ECO:0000269 PubMed:21421810}.
Function: Catalyzes the reduction of 3-ketodihydrosphingosine (KDS) to dihydrosphingosine (DHS). Required for sphingolipid biosynthesis. In plants, sphingolipids seems to play a critical role in mineral ion homeostasis, most likely through their involvement in the ion transport functionalities of membrane systems in the root. Lacks stereospecificity and can also produce L-threo-DHS in addition to D-erythro-DHS. {ECO:0000269 PubMed:21421810}.
Pathway: Lipid metabolism; sphingolipid metabolism.
Similarity: Belongs to the short-chain dehydrogenases/reductases (SDR) family. {ECO:0000305}.
Subcellular Location: Endoplasmic reticulum membrane {ECO:0000305 PubMed:21421810}; Multi-pass membrane protein {ECO:0000305 PubMed:21421810}.
Tissue Specificity: Expressed in roots, leaves, stems, flowers and siliques. {ECO:0000269 PubMed:21421810}.
KEGG pathways: Metabolic pathways; Sphingolipid metabolism
Reactome pathways: Sphingolipid de novo biosynthesis; Sphingolipid metabolism
GO function: 3-dehydrosphinganine reductase activity (IDA)
GO process: sphingolipid biosynthetic process (IMP)
GO component: endoplasmic reticulum membrane (IDA); integral component of membrane (IEA)
Domains: Glucose/ribitol dehydrogenase; NAD(P)-binding domain; Short-chain dehydrogenase/reductase SDR; Short-chain dehydrogenase/reductase, conserved site